Reaction: UDP = UDP-alpha-D-glucuronate + a 3-O-[beta-D-GalNAc-(1->4)-beta-D-GlcA-(1->3)-beta-D-Gal-(1->3)-beta-D-Gal-(1->4)-beta-D-Xyl]-L-seryl-[protein]
Not balanced or not checked.

The same reaction in each source database:
- ModelSEED: UDPglucuronate + GalNAc-GlcA-Gal-Gal-Xyl-Proteins = UDP + H+

Names: N-acetylgalactosaminyl-proteoglycan 3-beta-glucuronosyltransferase
EC numbers: 2.4.1.226 (N-acetylgalactosaminyl-proteoglycan 3-beta-glucuronosyltransferase)
Source identifiers: ModelSEED rxn44977
MetaNetX MNXR186032
